# D-alanine transfer protein
KEGG ortholog K03740
Symbol: dltD

Reactions catalysed:
ATP + D-Alanine + G13185 <=> AMP + Diphosphate + G13186 (R12812)
ATP + D-Alanine + alpha-Glycosylated WTA <=> AMP + Diphosphate + G13180 (R12863)
ATP + D-Alanine + beta-Glycosylated WTA <=> AMP + Diphosphate + G13171 (R12867)
ATP + D-Alanine + alpha-O-GlcNAcylated WTA <=> AMP + Diphosphate + G13175 (R12871)
ATP + D-Alanine + beta-O-GlcNAcylated WTA <=> AMP + Diphosphate + G13177 (R12873)
ATP + D-Alanine + G13178 <=> AMP + Diphosphate + G13179 (R12875)
ATP + D-Alanine + G13192 <=> AMP + Diphosphate + G13193 (R12904)

Pathways:
Teichoic acid biosynthesis (map00552)
Cationic antimicrobial peptide (CAMP) resistance (map01503)
Two-component system (map02020)
Staphylococcus aureus infection (map05150)

Modules:
Cationic antimicrobial peptide (CAMP) resistance, dltABCD operon (M00725)

Functional classification:
KEGG Orthology (KO) > Brite Hierarchies > Protein families: signaling and cellular processes > Antimicrobial resistance genes
Antimicrobial resistance genes > Gene sets > CAMP resistance modules > Cationic antimicrobial peptide (CAMP) resistance, dltABCD operon

Genes in model organisms:
Bacillus subtilis subsp. subtilis 168: dltD

Cross-references:
COG: COG3966

References:
Li M et al. Gram-positive three-component antimicrobial peptide-sensing system. Proc Natl Acad Sci U S A 104:9469-74 (2007) doi:10.1073/pnas.0702159104
